Pathway figure: Nanoparticulate RNA delivery systems in cancer
Paper: Nanoparticulate RNA delivery systems in cancer. Ankur Sharma, et al. Cancer Rep (Hoboken). 2020 Oct;3(5):e1271. PMC7941463, F3
Candidate Homo sapiens genes, from OCR of the figure and alias matching: AGO1, AGO2, SCPEP1, FBXW7, DICER1, LCN2, CDK5R1, TPPP, TMED9

Caption: siRNA knockdown activity of target mRNA via RNA interference pathway (adapted and modified from Kim et al)
